Guanosine Triphosphate
Sus scrofa, Comparative Toxicogenomics Database, MeSH D006160

Effects on cell and tissue processes:
- cupric chloride inhibits the reaction [[Guanosine Triphosphate co-treated with Egtazic Acid] results in increased microtubule polymerization], in Brain, Microtubules (PMID 24853401)
- [Guanosine Triphosphate co-treated with Egtazic Acid] results in increased microtubule polymerization, in Brain, Microtubules (PMID 24853401)
- Paclitaxel inhibits the reaction [cupric chloride inhibits the reaction [[Guanosine Triphosphate co-treated with Egtazic Acid] results in increased microtubule polymerization]], in Brain, Microtubules (PMID 24853401)
